Curated chemical-gene interactions, Comparative Toxicogenomics Database
Organism: Mus musculus

Interactions in context:
- the compound inhibits the reaction [Isoproterenol results in increased expression of IL1B protein] (PMID 19023134)
- the compound inhibits the reaction [Isoproterenol results in increased expression of IL6 protein] (PMID 19023134)
- the compound inhibits the reaction [Isoproterenol results in increased expression of TNF protein] (PMID 19023134)

Compound: ZD 7155 (MeSH C095905)
